MNXR202080: reaction in the MetaNetX namespace

Reaction: an O-acyl-(R)-carnitine [side 1] = an O-acyl-(R)-carnitine [side 2]
Mass and charge balanced. Transport between compartments.
Compounds:
- an O-acyl-(R)-carnitine (MNXM727535; chebi:75659), C8H14NO4*, charge 0, SMILES [*]C(=O)O[C@H](CC(=O)[O-])C[N+](C)(C)C

The same reaction in each source database:
- Rhea 74347: an O-acyl-(R)-carnitine(in) = an O-acyl-(R)-carnitine(out)
